Reaction: 2,4,5-Trichloro-2,5-cyclohexadiene-1-ol <-> HCl + 2,5-Dichlorophenol (SABIO-RK)
Pathways: Aminobenzoate degradation; Chlorocyclohexane and chlorobenzene degradation; Microbial metabolism in diverse environments
KEGG Reaction: R05484